Pathway figure: Physiological effects of KYN pathway metabolites
Paper: Diverse Physiological Roles of Kynurenine Pathway Metabolites: Updated Implications for Health and Disease. Yuechang Wang, et al. Metabolites. 2025 Mar;15(3). PMC11943880, F2
Possible Homo sapiens genes, matched automatically to the figure's text: GPR35, AHR, CGAS, TBK1, IRF3, STC2, CDX2, MUC2

Caption: The physiological effects of KYN pathway metabolites. (a) AA can form complexes with Fe2+, downregulating ROS levels, and exhibiting antioxidant activity; XA exerts antioxidant effects by binding to heme and iron (Fe) chelators; XA facilitates neural signal transmission in the brain by activating cation channels mediated by GPCR and increasing intra-cellular Ca2+ concentrations. (b) In NK cells, KYN promotes the increase in cytochrome C and caspase-3, inducing elevated free radical levels, and leading to cell death. (c) In intestinal epithelial cells, KYNA activates GPR35 and AhR receptors, promoting increased IL-22 levels. (d) In the stomach, helicobacter pylori activates the cGAS/STING/TBK1/IRF3 signaling pathway, promoting XA production, and leading to gastric metaplasia. (e) 3-HK auto-oxidizes to produce H2O2, which is further derived into α-Syn, binding to Aβ and complexing with metal ions, causing cell death. (f) CA activates AhR receptors and STC2 signaling, providing a protective effect on cells. (g) In microglia, QA activates NMDA receptors and promotes Glu release. In astrocytes, KYNA acts as an antagonist of α7nAChRs and NMDA receptors, thereby mitigating the effects of QA. (h) 3-HAA disrupts DNA structure by chelating metal ions. (i) Under INF-γ stimulation, PA can control cells in the G1 phase; PA activates microglia and astrocytes, promoting increased MIP-1α/1β levels, exhibiting antiviral effects; PA enhances the action of antibacterial drugs in macrophages by chelating metal ions. KYN, kynurenine; KYNA, kynurenic acid; AA, anthranilic acid; 3-HK, 3-hydroxykynurenine; XA, xanthurenic acid; 3-HAA, 3-hydroxyanthranilic acid; CA, cinnabarinic acid; PA, picolinic acid; QA, quinolinic acid
